vinclozolin
Chrysemys picta, Comparative Toxicogenomics Database, MeSH C025643

Interactions in context:
- vinclozolin inhibits the reaction [[6-fluorotestosterone co-treated with Norgestrel] binds to and results in increased activity of AR protein] (PMID 33049310)
- vinclozolin binds to and results in increased activity of ESR1 protein (PMID 33049310)
- vinclozolin binds to and results in increased activity of THRA protein (PMID 33049310)
